alpha-(1,2-Dihydroxyethyl)-1,2,3,4-tetrahydro-7-hydroxy-9-methoxy-3,4-dioxocyclopenta[c][1]benzopyran-6-acetaldehyde <=> 6-[2,3-Dihydroxy-1-(hydroxymethyl)propyl]-1,2-dihydro-7-hydroxy-9-methoxy-cyclopenta[c][1]benzopyran-3,4-dione
KEGG reaction R09415

## Equation
alpha-(1,2-Dihydroxyethyl)-1,2,3,4-tetrahydro-7-hydroxy-9-methoxy-3,4-dioxocyclopenta[c][1]benzopyran-6-acetaldehyde <=> 6-[2,3-Dihydroxy-1-(hydroxymethyl)propyl]-1,2-dihydro-7-hydroxy-9-methoxy-cyclopenta[c][1]benzopyran-3,4-dione

## Compounds
6-[2,3-Dihydroxy-1-(hydroxymethyl)propyl]-1,2-dihydro-7-hydroxy-9-methoxy-cyclopenta[c][1]benzopyran-3,4-dione (C19590, C17H18O8)
alpha-(1,2-Dihydroxyethyl)-1,2,3,4-tetrahydro-7-hydroxy-9-methoxy-3,4-dioxocyclopenta[c][1]benzopyran-6-acetaldehyde (C19592, C17H16O8)

## Substrate-product pairs
6-[2,3-Dihydroxy-1-(hydroxymethyl)propyl]-1,2-dihydro-7-hydroxy-9-methoxy-cyclopenta[c][1]benzopyran-3,4-dione / alpha-(1,2-Dihydroxyethyl)-1,2,3,4-tetrahydro-7-hydroxy-9-methoxy-3,4-dioxocyclopenta[c][1]benzopyran-6-acetaldehyde (RC00099)

## Pathways
Metabolism of xenobiotics by cytochrome P450 (map00980)

## Orthologs
aflatoxin B1 aldehyde reductase (AKR7, K15303): human AKR7A3, AKR7L, AKR7A2

## Comment
aflatoxin B1-aldehyde reductase; AKR7A2/3
